MNXR180282: TR_met925_c_p

Reaction: 4-phospho-L-aspartate (MNXM1177) [side 1] = 4-phospho-L-aspartate (MNXM1177) [side 2]
Mass and charge balanced. Transport between compartments.
Compounds:
- 4-phospho-L-aspartate (MNXM1177; chebi:57535), C4H6NO7P, charge -2, SMILES [NH3+][C@@H](CC(=O)OP(=O)([O-])[O-])C(=O)[O-]

The same reaction in each source database:
- ModelSEED rxn33202 (TR_met925_c_p): 4-Phospho-L-aspartate [inside] = 4-Phospho-L-aspartate [outside]
- ModelSEED rxn33203 (TR_met925_c_m): 4-Phospho-L-aspartate [inside] = 4-Phospho-L-aspartate [outside]
